RBBP4 (Homo sapiens): relations recorded in Comparative Toxicogenomics Database
Pathway Commons computed the links between genes from records about chemicals. Many just mean that two genes share a chemical or a treatment in the cited papers.

RBBP4 has its expression controlled by FGF2 [PMID 37664457]; INS [PMID 28628672]; NOG [PMID 27188386].
RBBP4 is affected by (-)-demecolcine [PMID 23649840]; (-)-epigallocatechin 3-gallate [PMID 18851785]; 17beta-estradiol [PMID 19167446]; 2,3,7,8-tetrachlorodibenzodioxine [PMID 22574217, 24680724]; 3-isobutyl-1-methyl-7H-xanthine [PMID 28628672]; 4,4'-sulfonyldiphenol [PMID 31945527]; 4-hydroxyphenyl retinamide [PMID 16570282, 28973697]; 5-fluorouracil [PMID 16557594]; Arsenic Trioxide [PMID 20458559]; Enterolactone [PMID 19167446]; FR900359 [PMID 37730182]; N(alpha)-methyl-L-tryptophan [PMID 31054353]; Selenium [PMID 19244175]; Vincristine [PMID 23649840]; Vitamin E [PMID 19244175]; aflatoxin B1 [PMID 21641981]; all-trans-retinoic acid [PMID 7501971, 15498508, 17185360, 17218384, 17428788, 17761849 and 5 more]; bis(2-ethylhexyl) phthalate [PMID 31163220]; bisphenol A [PMID 24909818, 37567409]; bisphenol F [PMID 28628672]; butanal [PMID 26079696]; cadmium atom [PMID 35301059]; cannabidiol [PMID 34122009]; carbamazepine [PMID 25979313]; clozapine [PMID 34122009].
RBBP4 is affected by cobalt dichloride [PMID 19376846]; coumestrol [PMID 19167446]; cyclosporin A [PMID 25562108]; dexamethasone [PMID 28628672]; disodium selenite [PMID 16705456]; dorsomorphin [PMID 27188386]; doxorubicin [PMID 29803840]; entinostat [PMID 27188386]; formaldehyde [PMID 23649840]; indometacin [PMID 28628672]; ivermectin [PMID 32959892]; methylarsonous acid [PMID 23487506]; ochratoxin A [PMID 19287073]; paracetamol [PMID 22230336]; perfluorohexanesulfonic acid [PMID 25812627]; perfluorononanoic acid [PMID 25812627]; perfluorooctane-1-sulfonic acid [PMID 25812627]; perfluorooctanoic acid [PMID 25812627]; piroxicam [PMID 21858171]; sulforaphane; tamibarotene [PMID 15498508]; temozolomide [PMID 31758290]; valproic acid [PMID 23179753, 24383497, 24935251, 25192806, 25979313, 26272509 and 3 more].